Living in the matrix: assembly and control of Vibrio cholerae biofilms
Living in the matrix: assembly and control of Vibrio cholerae biofilms. Jennifer K. Teschler, et al. Nat Rev Microbiol. ;13(5):255-268. PMC4437738, F3

A) The transcriptional activators VpsR, VpsT and transcriptional repressors HapR and H-NS directly and indirectly regulate several genes that have key roles in biofilm formation. Positive regulators of biofilm are shown in orange, while negative regulators are shown in purple. These include the vps (vibrio polysaccharide) cluster and the rbm (rugosity and biofilm structure modulator) cluster, which contain genes that encode proteins involved in VPS production and matrix proteins. The vps and rbm clusters comprise a functional genetic module, the V. cholerae biofilm-matrix cluster (VcBMC). In addition, the bap1 (biofilm-associated extracellular matrix protein) gene has also been shown to be regulated by these core regulators. The recognition sequences for VpsR, VpsT, HapR and H-NS have been identified in the regulatory region of vps-1 and vps-2 clusters and the genes encoding the extracellular matrix proteins RbmA and RbmC. Binding of VpsT to promoter regions requires its interaction with c-di-GMP. As shown, the VpsR and VpsT targets extensively overlap, though some biofilm genes appear to be only directly regulated by one. Additionally, the negative regulators directly downregulate many of the genes encoding proteins involved in VPS production and matrix proteins, as well as the genes that encode the positive transcriptional regulators of those genes (shown in part b).B) An extensive regulatory network governs V. cholerae biofilm formation. VpsR, VpsT and AphA are the main activators of biofilm formation, and HapR and H-NS are the main repressors (shown in the core the dashed box). VpsR, VpsT, HapR and H-NS directly regulate genes involved in biofilm formation (see part a).These core regulators directly and indirectly regulate each other and are modulated by a complex regulatory network in response to a number of environmental and host signals. The quorum sensing (QS) pathway, which responds to cell density via bacterial signaling, has a key role in the regulation of HapR and, thus, the other major biofilm regulators. The signaling molecules autoinducer 2 (AI-2) and cholerae autoinducer 1 (CAI-1) regulate a phosphorelay event that culminates at the histidine phosphotransfer protein, LuxU, and the response regulator, LuxO. Together with the alternative sigma factor RpoN, LuxO activates transcription of the quorum-regulated small RNAs (sRNAs), Qrr1–4, which work in conjunction with the sRNA chaperone Hfq to prevent the translation of hapR.HapR production is repressed at low cell density, when CAI-1 and AI-2 production is not high, shown by dashed arrows, leading to LuxO phosphorylation by the QS signal transduction pathway. The VarS-VarA system responds to an unknown environmental cue and represses biofilm production by post-transcriptionally upregulating HapR. This process involves the regulatory sRNAs CsrB, CsrC, and CsrD, which bind to and titrate the RNA-binding protein CsrA, thereby interfering with LuxO-mediated activation of Qrr1-4. This leads to decreased levels of Qrr1-4 and enhanced HapR production. By contrast, the small protein Fis is a direct positive regulator of the QS-responsive sRNAs, Qrr1-4 thereby promoting HapR repression. The histidine kinase VpsS, donates phosphate groups to LuxU, thus promoting HapR repression. The integration of many regulatory pathways enables the induction or repression of V. cholerae biofilm formation in response to a number of extracellular and intracellular signals.Small-nucleotide molecules, including cyclic-AMP (cAMP), (p)ppGpp, and cyclic-di-GMP regulate the induction and repression of major regulators, including HapR, VpsT and VpsR. The sigma factor RpoS promotes expression of hapR. Of note, RpoS is depicted with (p)ppGpp because the stringent response regulation of vpsT and vpsR has been shown to partially occur through RpoS. A key signaling molecule controlling V. cholerae motility and biofilm matrix production is the second messenger c-di-GMP. High cellular levels of c-di-GMP promote enhanced transcription of genes involved in biofilm formation, possibly by promoting VpsT-mediated transcriptional expression of vps genes. Several diguanylate cyclases (DGCs), which cumulatively contribute to c-di-GMP levels, and phosphodiesterases (PDEs), known to degrade cellular c-di-GMP to pGpG or GMP, are shown.The second messenger cyclic adenosine-monophosphate (cAMP) is involved various cellular responses and acts as a repressor of V. cholerae biofilm formation. cAMP in complex with cAMP receptor protein (CRP), has been shown to upregulate HapR production through its positive regulation of the CAI-I autoinducer synthase and its negative regulation of Fis. Finally, the sigma factor RpoS promotes expression of hapR.

Candidate Homo sapiens genes, from OCR of the figure and alias matching: DNM1L, SCARA3, RELA, CHMP2A, PMAIP1, BAP1
